# Sodium acetate C 11 (USP)
KEGG drug D05850

## Properties
  Formula: C2H3O2. Na
  Exact mass: 81.0145
  Mol weight: 82.03

## Efficacy
  Diagnostic aid, Radioactive agent

## Cross-references
  PubChem: 47207511
  LigandBox: D05850
